Possible Homo sapiens genes, matched automatically to the figure's text: GRB2, IRS1, CBL, CRK, TSC2, BAD, RHEB

Caption: Insulin signaling pathway. The two main reactions to insulin in the cells are the mitogenic pathway (A) and metabolic pathway (B). Arrow (blue or green): activation, Truncated arrow (blue or green): inhibition, Blue color box/arrow: mitogenic pathway, Green arrow: metabolic pathway, Light green box: induced cellular process, Red box: inhibited cellular process. See text for detailed explanation. Abbreviations are listed at the end of the article
Paper: Molecular Aspects in the Development of Type 2 Diabetes and Possible Preventive and Complementary Therapies. Laura Simon-Szabó, et al. Int J Mol Sci. 2024 Aug;25(16). PMC11354764, F1
Pathway figure: Insulin signaling pathway
